EC 2.7.1.162: N-acetylhexosamine 1-kinase (BRENDA) (part 2 of 2)
Reaction: ATP + N-acetyl-D-hexosamine = ADP + N-acetyl-alpha-D-hexosamine 1-phosphate

Protein in Bifidobacterium longum subsp. Longum: nahK (E8MF12) [Nishimoto 2020, Zhao 2018, Guan 2016]
Reaction and mechanism in Bifidobacterium longum subsp. Longum: ATP + N-acetyl-D-hexosamine = ADP + N-acetyl-alpha-D-hexosamine 1-phosphate (the N-acetylhexosamine 1-kinase shows a concerted mechanism of two-magnesium-ion-assisted GlcNAc phosphorylation, flexibility behavior of lid motif upon substrate recognition, and water-assisted GlcNAc-1-P release) [Zhao 2018]
Natural substrates and products in Bifidobacterium longum subsp. Longum: ATP + N-acetyl-D-galactosamine -> ADP + N-acetyl-alpha-D-galactosamine 1-phosphate [Nishimoto 2020, Zhao 2018]; ATP + N-acetyl-D-glucosamine -> ADP + N-acetyl-alpha-D-glucosamine 1-phosphate [Nishimoto 2020, Zhao 2018]
Substrates and products in Bifidobacterium longum subsp. Longum: GlcNAc/GalNAc is phosphorylated to GlcNAc1P/GalNAc1P by N-acetylhexosamine 1-kinase (NahK), which acts on either [Nishimoto 2020]
Cofactors in Bifidobacterium longum subsp. Longum: ATP [Nishimoto 2020, Zhao 2018]
Metals and ions in Bifidobacterium longum subsp. Longum: Mg2+ (required) [Nishimoto 2020]; Mg2+ (required, bindin gstructure and analysis, one Mg2+ per subunit) [Zhao 2018]; Mg2+ (required for catalysis, optimum for wild-type enzyme is 5 mM, for mutants H31A and F247A 10 mM) [Guan 2016]
Function in Bifidobacterium longum subsp. Longum: metabolism (the enzyme is involved in the lacto-N-biose I (LNB) metabolic pathway catalyzing the phosphorylation of GlcNAc/GalNAc to GlcNAc1P/GalNAc1P , overview) [Nishimoto 2020]; ab initio QM/MM MD and MM MD simulations and one-dimensional and two-dimensional free energy profiles to descript catalytic process, substrate binding structure determination and analysis, overview [Zhao 2018]; physiological function (the N-acetylhexosamine 1-kinase (NahK) is the typical example of anomeric kinases acting on gluco-type substrate, which catalyzes the phosphorylation of GlcNAc or GalNAc at anomeric C1 position with ATP, playing a crucial role in Bifidobacteria metabolic pathway and biosynthesis of sugar 1-phosphates and oligosaccharides) [Zhao 2018]
Variants in Bifidobacterium longum subsp. Longum: D208A (site-directed mutagenesis, the mutant shows highly reduced activity compared to wild-type) [Guan 2016]; D208E (site-directed mutagenesis, the mutant shows highly reduced activity compared to wild-type) [Guan 2016]; D208N (site-directed mutagenesis, the mutant shows highly reduced activity compared to wild-type) [Guan 2016]; F247A (site-directed mutagenesis, the mutant shows altered pH optimum of pH 7.0 as compared to wild-type optimum of pH 7.5) [Guan 2016]; H31A (site-directed mutagenesis, the mutant shows altered pH optimum of pH 7.0 as compared to wild-type optimum of pH 7.5) [Guan 2016]; H31V (site-directed mutagenesis, the mutant shows altered pH optimum of pH 7.0 as compared to wild-type optimum of pH 7.5) [Guan 2016]; I24A (site-directed mutagenesis, the mutant shows highly reduced activity compared to wild-type) [Guan 2016]; I24V (site-directed mutagenesis, the mutant shows altered pH optimum of pH 7.0 as compared to wild-type optimum of pH 7.5) [Guan 2016]
pH optimum in Bifidobacterium longum subsp. Longum: 7 (mutant enzymes H31A, H31V, F247A, and I24V) [Guan 2016]; 7.5 (wild-type enzyme) [Guan 2016]
Names used in Bifidobacterium longum subsp. Longum: BLLJ_1622 (locus name) [Nishimoto 2020, Zhao 2018, Guan 2016]; NahK [Nishimoto 2020, Zhao 2018, Guan 2016]

Protein in Bifidobacterium longum JCM 1217: nahK (E8MF12) (strain JCM1217) [Nishimoto 2007]; nahK (E8MF12) (gene lnpB) [Wang 2014, Sato 2015]
Natural substrates and products in Bifidobacterium longum JCM 1217: ATP + N-acetyl-alpha-D-galactosamine -> ADP + N-acetyl-alpha-D-galactosamine 1-phosphate (the enzyme is involved in the lacto-N-biose I/galacto-N-biose degradation pathway) [Nishimoto 2007]; ATP + N-acetyl-alpha-D-galactosamine -> ADP + N-acetyl-alpha-D-galactosamine 1-phosphate (lacto-N-biose I/galacto-N-biose metabolic pathway) [Nishimoto 2007]; ATP + N-acetyl-D-hexosamine -> ADP + N-acetyl-alpha-D-hexosamine 1-phosphate [Sato 2015]
Substrates and products in Bifidobacterium longum JCM 1217: ATP + D-mannose -> ? (phosphorylation at 1.6% of the activity with N-acetylglucosamine) [Nishimoto 2007]; ATP + N-acetyl-alpha-D-galactosamine -> ADP + N-acetyl-alpha-D-galactosamine 1-phosphate (phosphorylation at 60% of the activity with N-acetylglucosamine) [Nishimoto 2007]; slightly active with D-talose, D-mannose, GTP, ITP [Nishimoto 2007]; ATP + D-galactosamine -> ADP + D-galactosamine 1-phosphate (low activity) [Wang 2014]; ATP + D-galactose -> ADP + D-galactose 1-phosphate (low activity) [Wang 2014]; ATP + N-acetyl-D-galactosamine -> ADP + N-acetyl-alpha-D-galactosamine 1-phosphate (best substrate) [Wang 2014]; ATP + N-acetyl-D-glucosamine -> ADP + N-acetyl-alpha-D-glucosamine 1-phosphate (high activity) [Wang 2014]; substrate binding structures, overview. No activity with glucuronic acid, galacturonic acid, 6-azidoglucose, 6-GlcNAc, 3-glucosamine, 4-glucosamine, and 6-glucosamine [Wang 2014]; ATP + N-acetyl-D-glucosamine -> ADP + N-acetyl-alpha-D-glucosamine 1-phosphate [Sato 2015]

Protein in Bifidobacterium longum subsp. infantis ATCC 15697: studied in [Li 2011]; gene lnpB [Wang 2014]
Natural substrates and products in Bifidobacterium longum subsp. infantis ATCC 15697: ATP + N-acetyl-D-hexosamine -> ADP + N-acetyl-alpha-D-hexosamine 1-phosphate [Wang 2014]
Substrates and products in Bifidobacterium longum subsp. infantis ATCC 15697: ATP + 2-deoxy-2-azido-D-mannose -> ADP + 2-deoxy-2-azido-alpha-D-mannose 1-phosphate (0.75 microM, 53.3% conversion) [Li 2011]; ATP + 6-deoxy-6-azido-N-acetyl-D-glucosamine -> ADP + 6-deoxy-6-azido-N-acetyl-alpha-D-glucosamine 1-phosphate (0.75 microM, 37.2% conversion) [Li 2011]; ATP + N-acetyl-alpha-D-galactosamine -> ADP + N-acetyl-alpha-D-galactosamine 1-phosphate [Li 2011]; ATP + N-acetyl-alpha-D-glucosamine -> ADP + N-acetyl-alpha-D-glucosamine 1-phosphate (0.75 microM, 35.4% conversion) [Li 2011]; ATP + N-butanoyl-D-glucosamine -> ADP + N-butanoyl-alpha-D-glucosamine 1-phosphate (0.75 microM, 20.9% conversion) [Li 2011]; ATP + N-acetyl-D-galactosamine -> ADP + N-acetyl-alpha-D-galactosamine 1-phosphate [Wang 2014]; ATP + N-acetyl-D-glucosamine -> ADP + N-acetyl-alpha-D-glucosamine 1-phosphate [Wang 2014]; substrate binding structures, overview [Wang 2014]

Protein in Bifidobacterium longum ATCC 55813: studied in [Li 2011]
Substrates and products in Bifidobacterium longum ATCC 55813: ATP + 6-deoxy-6-azido-N-acetyl-D-glucosamine -> ADP + 6-deoxy-6-azido-N-acetyl-alpha-D-glucosamine 1-phosphate (0.75 microM, 23.4% conversion) [Li 2011]; ATP + N-acetyl-alpha-D-galactosamine -> ADP + N-acetyl-alpha-D-galactosamine 1-phosphate [Li 2011]; ATP + N-acetyl-alpha-D-glucosamine -> ADP + N-acetyl-alpha-D-glucosamine 1-phosphate (0.75 microM, 42.3% conversion) [Li 2011]; ATP + N-butanoyl-D-galactosamine -> ADP + N-butanoyl-alpha-D-galactosamine 1-phosphate (0.75 microM, 24.0% conversion) [Li 2011]; ATP + N-butanoyl-D-glucosamine -> ADP + N-butanoyl-alpha-D-glucosamine 1-phosphate (0.75 microM, 35.0% conversion) [Li 2011]

Protein in Escherichia coli: studied in [Li 2017]
Substrates and products in Escherichia coli: ATP + N-acetyl-D-glucosamine -> ADP + N-acetyl-alpha-D-glucosamine 1-phosphate (recombinant enzyme) [Li 2017]; ATP + N-trifluoroacetyl-D-glucosamine -> ADP + N-trifluoroacetyl-alpha-D-glucosamine 1-phosphate (recombinant enzyme) [Li 2017]
Cloning in Escherichia coli: recombinant expression in Escherichia coli strain BL21(DE3) [Li 2017]
Application in Escherichia coli: synthesis (the enzyme is used in the chemoenzymatic synthesis of UDP-GlcNAc and UDP-GlcNTFA attempted by three recombinant enzymes in a fed batch system, overview. The process can be used for the development of an efficient scalable process for the supply of UDP-monosaccharide donors for oligosaccharide synthesis) [Li 2017]
Names used in Escherichia coli: NahK [Li 2017]

Protein in Bifidobacterium longum subsp. Longum ATCC 15707 / Bifidobacterium longum subsp. Longum DSM 20219 / Bifidobacterium longum subsp. Longum E194b / Bifidobacterium longum subsp. Longum JCM 1217 / Bifidobacterium longum subsp. Longum NCTC 11818: nahK (E8MF12) [Nishimoto 2020, Zhao 2018, Guan 2016]
Natural substrates and products in Bifidobacterium longum subsp. Longum ATCC 15707 / Bifidobacterium longum subsp. Longum DSM 20219 / Bifidobacterium longum subsp. Longum E194b / Bifidobacterium longum subsp. Longum JCM 1217 / Bifidobacterium longum subsp. Longum NCTC 11818: ATP + N-acetyl-D-galactosamine -> ADP + N-acetyl-alpha-D-galactosamine 1-phosphate [Nishimoto 2020, Zhao 2018]; ATP + N-acetyl-D-glucosamine -> ADP + N-acetyl-alpha-D-glucosamine 1-phosphate [Nishimoto 2020, Zhao 2018]
Substrates and products in Bifidobacterium longum subsp. Longum ATCC 15707 / Bifidobacterium longum subsp. Longum DSM 20219 / Bifidobacterium longum subsp. Longum E194b / Bifidobacterium longum subsp. Longum JCM 1217 / Bifidobacterium longum subsp. Longum NCTC 11818: GlcNAc/GalNAc is phosphorylated to GlcNAc1P/GalNAc1P by N-acetylhexosamine 1-kinase (NahK), which acts on either [Nishimoto 2020]

References:
[Nishimoto 2007] Nishimoto, M.; Kitaoka, M. Identification of N-acetylhexosamine 1-kinase in the complete lacto-N-biose I/galacto-N-biose metabolic pathway in Bifidobacterium longum (2007), Appl. Environ. Microbiol., 73, 6444-6449.
[Li 2011] Li, Y.; Yu, H.; Chen, Y.; Lau, K.; Cai, L.; Cao, H.; Tiwari, V.; Qu, J.; Thon, V.; Wang, P.; Chen, X. Substrate promiscuity of N-acetylhexosamine 1-kinases (2011), Molecules, 16, 6396-6407.
[Wang 2014] Wang, K.C.; Lyu, S.Y.; Liu, Y.C.; Chang, C.Y.; Wu, C.J.; Li, T.L. Insights into the binding specificity and catalytic mechanism of N-acetylhexosamine 1-phosphate kinases through multiple reaction complexes (2014), Acta Crystallogr. Sect. D, 70, 1401-1410.
[Sato 2015] Sato, M.; Arakawa, T.; Nam, Y.W.; Nishimoto, M.; Kitaoka, M.; Fushinobu, S. Open-close structural change upon ligand binding and two magnesium ions required for the catalysis of N-acetylhexosamine 1-kinase (2015), Biochim. Biophys. Acta, 1854, 333-340.
[Li 2017] Li, X.; Qi, C.; Wei, P.; Huang, L.; Cai, J.; Xu, Z. Efficient chemoenzymatic synthesis of uridine 5-diphosphate N-acetylglucosamine and uridine 5-diphosphate N-trifluoacetyl glucosamine with three recombinant enzymes (2017), Prep. Biochem. Biotechnol., 47, 852-859.
[Nishimoto 2020] Nishimoto, M. Large scale production of lacto-N-biose I, a building block of type I human milk oligosaccharides, using sugar phosphorylases (2020), Biosci. Biotechnol. Biochem., 84, 17-24 .
[Zhao 2018] Zhao, Y.; She, N.; Ma, Y.; Wang, C.; Cao, Z. A description of enzymatic catalysis in N-acetylhexosamine 1-kinase concerted mechanism of two-magnesium-ion-assisted GlcNAc phosphorylation, flexibility behavior of lid motif upon substrate recognition, and water-assisted GlcNAc-1-P release (2018), ACS Catal., 8, 4143-4159 .
[Guan 2016] Guan, W.; Bai, J.; Zhou, T.; Zhao, B. Active sites of N-acetylhexosamine 1-kinase from Bifidobacterium longum (2016), Wei Sheng Wu Xue Bao, 56, 68-77 .